Kikkanol D
KEGG compound C17606

Properties:
Formula: C15H26O3
Exact mass: 254.1882
Mol weight: 254.36

Cross-references:
PubChem: 96023951
KNApSAcK: C00030612
NIKKAJI: J1.299.913E
